Organism: Bifidobacterium adolescentis (strain ATCC 15703 / DSM 20083 / NCTC 11814 / E194a)

Member: tRNA (guanine-N(7)-)-methyltransferase, gene trmB (BAD_0392), UniProt A1A0E0, EC 2.1.1.33
  guanosine(46) in tRNA + S-adenosyl-L-methionine = N(7)-methylguanosine(46) in tRNA + S-adenosyl-L-homocysteine [RHEA:42708]
  Evidence for the pathway: by sequence model

Pathway: N(7)-methylguanine-tRNA biosynthesis (trna modification) in Bifidobacterium adolescentis (strain ATCC 15703 / DSM 20083 / NCTC 11814 / E194a).
